Herc1: innate immunity interactions
Curated in InnateDB. Organism: Mus musculus.

Tsc2 interacts with Herc1 (physical association). coimmunoprecipitation, brain, PMID 16464865